fenvalerate
Aphis gossypii, Comparative Toxicogenomics Database, MeSH C017690

Effects on cell and tissue processes:
- [spirotetramat results in decreased response to insecticide] which results in decreased susceptibility to fenvalerate, in Tissues (PMID 28456311)
